Curated chemical-gene interactions, Comparative Toxicogenomics Database
Organism: Homo sapiens

The compound results in decreased activity of protein:
- RXRA (PMID 27894914)

Interactions in context:
- the compound inhibits the reaction [Fingolimod Hydrochloride results in increased expression of ABCA1 protein] (PMID 20056921)
- the compound inhibits the reaction [tributyltin results in increased expression of ABCA1 mRNA] (PMID 31006824)
- the compound inhibits the reaction [Tretinoin results in increased expression of CYP26A1 mRNA] (PMID 30709899)
- the compound inhibits the reaction [Bexarotene results in increased expression of RARB mRNA] (PMID 35483669)

Effects on cell and tissue processes:
- the compound inhibits the reaction [Bexarotene affects cellular component organization], in Bone and Bones, Cell Line, Tumor (PMID 35483669)
- the compound inhibits the reaction [Methoprene analog affects cellular component organization], in Bone and Bones, Cell Line, Tumor (PMID 35483669)
- the compound results in increased negative regulation of cell population proliferation, in Bone and Bones, Cell Line, Tumor (PMID 35483669)
- [the compound results in decreased transcription coregulator activity] which results in decreased positive regulation of retinoic acid receptor signaling pathway, in Bone and Bones, Cell Line, Tumor (PMID 35483669)
- the compound results in decreased transcription coregulator activity, in Bone and Bones, Cell Line, Tumor (PMID 35483669)

Compound: UVI 3003 (MeSH C525131)
